Bcl3 (B cell leukemia/lymphoma 3)
Mus musculus, TRRUST v2

Content: regulatory links found by sentence-based text mining and checked by hand

Activated targets (1):
- Tnfaip3 (tumor necrosis factor, alpha-induced protein 3): PMID 19826422

Repressed targets (2):
- Nfkb1 (nuclear factor of kappa light polypeptide gene enhancer in B cells 1, p105): PMID 24459141, 15546001, 24244019
- Tnf (tumor necrosis factor): PMID 15465827, 22782967

Targets, direction not stated (12):
- Nos1 (nitric oxide synthase 1, neuronal): PMID 17641044
- Trim63 (tripartite motif-containing 63): PMID 21249144, 23251550
- Ifng (interferon gamma): PMID 16790793
- Runx1 (runt related transcription factor 1): PMID 21249144
- Ccnd1 (cyclin D1): PMID 11713278
- Tnfrsf12a (tumor necrosis factor receptor superfamily, member 12a): PMID 21249144
- Ubc (ubiquitin C): PMID 21249144
- Nfkb2 (nuclear factor of kappa light polypeptide gene enhancer in B cells 2, p49/p100): PMID 24244019
- Il23a (interleukin 23, alpha subunit p19): PMID 18375954
- Cxcl10 (C-X-C motif chemokine ligand 10): PMID 21249144
- Fbxo32 (F-box protein 32): PMID 21249144
- Ctsl (cathepsin L): PMID 21249144
